Prediction and analysis of microRNAs involved in COVID-19 inflammatory processes associated with the NF-kB and JAK/STAT signaling pathways
Prediction and analysis of microRNAs involved in COVID-19 inflammatory processes associated with the NF-kB and JAK/STAT signaling pathways. Zeinab Amini-Farsani, et al. Int Immunopharmacol. 2021 Nov;100:108071-108071. PMC8378592, F2

Potential targets of miR-223, miR-98, miR-9, and miR-214 in JAK/STAT pathway. The JAK/STAT signaling pathway is a transducer of a wide variety of signals for development and homeostasis in animals from humans to flies. In mammals, this pathway is the main mechanism of signal transduction from growth factors and cytokines. Following the binding of a cytokine to a receptor, the JAK tyrosine kinase activates STAT. Upon the activation of STAT, it is dimerized and transferred to the nucleus, leading to the regulation of the transcription of target genes. The targets of the miR-223, miR-98, miR-9, and miR-214 in these pathway are shown using red arrows (KEGG PATHWAY database). (For interpretation of the references to colour in this figure legend, the reader is referred to the web version of this article.)

Possible Homo sapiens genes, matched automatically to the figure's text: IL4R, STAM, IRF9, GRAP, CCL3, IFNG, ACE2, IL16, CSF3
